MNXR145008: Gamma glutamyl putrescine synthase

Reaction: putrescine (MNXM118) + ATP (MNXM3) + L-glutamate (MNXM741173) = H(+) (MNXM1) + ADP (MNXM40333) + gamma-L-glutamylputrescine (MNXM731265) + phosphate (MNXM9)
Mass and charge balanced.
Compounds:
- putrescine (MNXM118; chebi:326268), C4H14N2, charge 2, SMILES [NH3+]CCCC[NH3+]
- ATP (MNXM3; chebi:30616), C10H12N5O13P3, charge -4, SMILES NC1=NC=NC2=C1N=CN2[C@@H]1O[C@H](COP(=O)([O-])OP(=O)([O-])OP(=O)([O-])[O-])[C@@H](O)[C@H]1O
- L-glutamate (MNXM741173; chebi:29985), C5H8NO4, charge -1, SMILES [NH3+][C@@H](CCC(=O)[O-])C(=O)[O-]
- H(+) (MNXM1; mnx:PROTON), H, charge 1, SMILES [H+]
- ADP (MNXM40333; chebi:456216), C10H12N5O10P2, charge -3, SMILES NC1=NC=NC2=C1N=CN2[C@@H]1O[C@H](COP(=O)([O-])OP(=O)([O-])[O-])[C@@H](O)[C@H]1O
- gamma-L-glutamylputrescine (MNXM731265; chebi:58731), C9H20N3O3, charge 1, SMILES [NH3+]CCCCNC(=O)CC[C@H]([NH3+])C(=O)[O-]
- phosphate (MNXM9; chebi:43474), HO4P, charge -2, SMILES [H]OP(=O)([O-])[O-]
EC numbers: 6.3.1.11 (glutamate--putrescine ligase)

The same reaction in each source database:
- BiGG GGPTRCS (Gamma glutamyl putrescine synthase): ADP C10H12N5O10P2 + Gamma-glutamyl-putrescine + H+ + Phosphate = ATP C10H12N5O13P3 + L-Glutamate + Putrescine
- KEGG R07414 (glutamate putrescine ligase): ATP + L-Glutamate + Putrescine <=> ADP + Orthophosphate + gamma-L-Glutamylputrescine
- MetaCyc RXN0-3901: putrescine + L-glutamate + ATP => H+ + gamma-glutamyl-L-putrescine + ADP + phosphate
- Rhea 13633: putrescine + L-glutamate + ATP = gamma-L-glutamylputrescine + ADP + phosphate + H(+)
- ModelSEED rxn05123 (glutamate putrescine ligase; L-glutamate:putrescine ligase (ADP-forming); R07414; YcjK; gamma glutamyl putrescine synthase; gamma-glutamylputrescine synthetase; glutamate-putrescine ligase): ATP + L-Glutamate + Putrescine = ADP + Phosphate + H+ + gamma-L-Glutamylputrescine
- ModelSEED rxn08604 (gamma glutamyl putrescine synthase; GGLUPTS): ATP + L-Glutamate + Putrescine = ADP + Phosphate + H+ + gamma-glutamyl-putrescine
